A KEGG ortholog group

Pathways
* PPAR signaling pathway (map03320)
* Insulin resistance (map04931)

Functional classification
* KEGG Orthology (KO) > Brite Hierarchies > Protein families: signaling and cellular processes > Transporters
* Transporters > Solute carrier family (SLC) > SLC27: Fatty acid transporter

Name of this ortholog: solute carrier family 27 (fatty acid transporter), member 6
KEGG ortholog K08749
Symbol: SLC27A6, FATP6

Genes in model organisms
* Homo sapiens (human): SLC27A6
* Mus musculus (house mouse): Slc27a6
* Rattus norvegicus (rat): Slc27a6
* Danio rerio (zebrafish): slc27a6, 568883

Cross-references
* GO: 0004467 0005324 0015245
* TC: 4.C.1.1

References
* Gimeno RE. Fatty acid transport proteins. Curr Opin Lipidol 18:271-6 (2007) doi:10.1097/MOL.0b013e3281338558
* Gimeno RE et al. Characterization of a heart-specific fatty acid transport protein. J Biol Chem 278:16039-44 (2003) doi:10.1074/jbc.M211412200
